NPPA (natriuretic peptide A)
Signalling relations curated in SPIKE. Organism: Homo sapiens.

Interacts with: UBQLN4 (IP) [PMID 16713569]; NPR1 (IP) [PMID 16713569]; NPR3 (IP) [PMID 16713569]